MNXR185573: reaction in the MetaNetX namespace

Reaction: 2 5'-deoxyadenosine + 2 CO2 + 2 L-methionine + Heme = 2 S-adenosyl-L-methionine + Fe-coproporphyrin III
Mass and charge balanced.
Compounds:
- 5'-deoxyadenosine (MNXM1103313; chebi:17319), C10H13N5O3, charge 0, SMILES C[C@H]1O[C@@H](N2C=NC3=C2N=CN=C3N)[C@H](O)[C@@H]1O
- CO2 (MNXM13; chebi:16526), CO2, charge 0, SMILES O=C=O
- L-methionine (MNXM738804; chebi:57844), C5H11NO2S, charge 0, SMILES CSCC[C@H]([NH3+])C(=O)[O-]
- Heme (MNXM78362; seedM:cpd00028), C34H30FeN4O4, charge -2, SMILES C=CC1=C(C)C2=N/C1=C\C1=C(C)C(CCC(=O)[O-])=C3/C=C4\N=C(/C=C5/C(C)=C(C=C)/C(=C/2)N5[Fe]N13)C(C)=C4CCC(=O)[O-]
- S-adenosyl-L-methionine (MNXM1363767; chebi:59789), C15H23N6O5S, charge 1, SMILES C[S+](CC[C@H]([NH3+])C(=O)[O-])C[C@H]1O[C@@H](N2C=NC3=C2N=CN=C3N)[C@H](O)[C@@H]1O
- Fe-coproporphyrin III (MNXM53152; chebi:68438), C36H32FeN4O8, charge -4, SMILES CC1=C(CCC(=O)[O-])C2=CC3=[N+]4C(=CC5=C(C)C(CCC(=O)[O-])=C6C=C7C(C)=C(CCC(=O)[O-])C8=[N+]7[Fe-2]4(N2C1=C8)N56)C(C)=C3CCC(=O)[O-]
EC numbers: 1.3.98.M2

The same reaction in each source database:
- ModelSEED rxn44157: 2 S-Adenosyl-L-methionine + Fe-coproporphyrin III = 2 CO2 + Heme + 2 L-Methionine + 2 5'-Deoxyadenosine
